Butanoate metabolism in Chlamydomonas reinhardtii
Subsystem of Chang2011_MetabolicNetworkReconstruction_ChlamydomonasReinhardtii (BioModels MODEL1106200000), a genome-scale metabolic model of Chlamydomonas reinhardtii. It holds 19 reactions and 12 genes.

1. 2-Acetolactate pyruvate-lyase (carboxylating), chloroplast, EC 2.2.1.6
   2-(alpha-Hydroxyethyl)thiamine diphosphate + Pyruvate → (S)-2-Acetolactate + Thiamine diphosphate  (chloroplast)
   Genes: CRv4_Au5.s23.g9893.t1 and CRv4_Au5.s29.g10106.t1

2. 2-Acetolactate pyruvate-lyase (carboxylating), mitochondria, EC 2.2.1.6
   2-(alpha-Hydroxyethyl)thiamine diphosphate + Pyruvate → (S)-2-Acetolactate + Thiamine diphosphate  (mitochondria)
   Genes: CRv4_Au5.s23.g9893.t1 and CRv4_Au5.s29.g10106.t1

3. butanal:NAD+ oxidoreductase (CoA-acylating)
   Butanal + CoA + NAD+ → Butanoyl-CoA + H+ + NADH  (cytosol)
   Genes: CRv4_Au5.s20.g8212.t1

4. butanoyl-CoA:acetate CoA transferase
   Acetate + Butanoyl-CoA ⇌ Acetyl-CoA + Butyrate (n-C4:0)  (cytosol)

5. butanoyl-CoA:(acceptor) 2,3-oxidoreductase
   Butanoyl-CoA + NAD+ ⇌ Crotonoyl-CoA + H+ + NADH  (cytosol)
   Genes: CRv4_Au5.s6.g13324.t1

6. 3-Hydroxybutanoyl-CoA hydro-lyase
   (S)-3-Hydroxybutanoyl-CoA ⇌ Crotonoyl-CoA + H2O  (cytosol)
   Genes: CRv4_Au5.s16.g6952.t1 or CRv4_Au5.s2.g8635.t1

7. (3R)-3-Hydroxybutanoyl-CoA hydro-lyase, EC 4.2.1.55
   (R)-3-Hydroxybutanoyl-CoA ⇌ Crotonoyl-CoA + H2O  (cytosol)
   Genes: CRv4_Au5.s2.g8635.t1

8. butanal:NAD+ oxidoreductase (CoA-acylating), chloroplast, EC 1.2.1.10, 1.2.1.57, 1.2.1.87
   Butanal + CoA + NAD+ → Butanoyl-CoA + H+ + NADH  (chloroplast)
   Genes: CRv4_Au5.s20.g8212.t1

9. butanol synthase, EC 1.1.1, 1.1.1.-
   Butanal + H+ + NADH → 1-Butanol + NAD+  (cytosol)
   Genes: CRv4_Au5.s2.g9503.t1

10. butanol synthase (NADPH)
   Butanal + H+ + NADPH → 1-Butanol + NADP+  (cytosol)
   Genes: CRv4_Au5.s2.g9503.t1

11. 3-Hydroxybutanoate:NAD+ oxidoreductase, mitochondria
   (R)-3-Hydroxybutanoate + NAD+ ⇌ Acetoacetate + H+ + NADH  (mitochondria)
   Genes: CRv4_Au5.s7.g14479.t1

12. 3-Hydroxybutanoate:NAD+ oxidoreductase, glyoxysome, EC 1.1.1.30
   (R)-3-Hydroxybutanoate + NAD+ ⇌ Acetoacetate + H+ + NADH  (glyoxysome)
   Genes: CRv4_Au5.s7.g14479.t1

13. succinate-semialdehyde:NAD+ oxidoreductase, chloroplast, EC 1.2.1.16, 1.2.1.24
   H2O + NAD+ + Succinic semialdehyde → 2 H+ + NADH + Succinate  (chloroplast)
   Genes: CRv4_Au5.s8.g15095.t1

14. succinate-semialdehyde:NAD+ oxidoreductase, mitochondria
   H2O + NAD+ + Succinic semialdehyde → 2 H+ + NADH + Succinate  (mitochondria)
   Genes: CRv4_Au5.s8.g15095.t1

15. 3-Hydroxybutanoyl-CoA hydro-lyase, mitochondria
   (S)-3-Hydroxybutanoyl-CoA ⇌ Crotonoyl-CoA + H2O  (mitochondria)
   Genes: CRv4_Au5.s10.g896.t1 or CRv4_Au5.s16.g6952.t1 or CRv4_Au5.s3.g10962.t1

16. 3-Hydroxybutanoyl-CoA:NAD+ oxidoreductase
   (S)-3-Hydroxybutanoyl-CoA + NAD+ → Acetoacetyl-CoA + H+ + NADH  (cytosol)
   Genes: CRv4_Au5.s16.g6952.t1

17. 3-Hydroxybutanoyl-CoA:NADP+ oxidoreductase
   Acetoacetyl-CoA + H+ + NADPH ⇌ (S)-3-Hydroxybutanoyl-CoA + NADP+  (cytosol)
   Genes: CRv4_Au5.s12.g3750.t1

18. 3-Hydroxybutanoyl-CoA:NADP+ oxidoreductase, mitochondria
   Acetoacetyl-CoA + H+ + NADPH ⇌ (S)-3-Hydroxybutanoyl-CoA + NADP+  (mitochondria)
   Genes: CRv4_Au5.s12.g3750.t1

19. 3-Hydroxybutanoyl-CoA:NAD+ oxidoreductase, mitochondria
   (S)-3-Hydroxybutanoyl-CoA + NAD+ → Acetoacetyl-CoA + H+ + NADH  (mitochondria)
   Genes: CRv4_Au5.s16.g6952.t1 or CRv4_Au5.s3.g10962.t1